A KEGG ortholog group

Reactions catalysed
Phosphatidate + CoA <=> 1-Acyl-sn-glycerol 3-phosphate + Acyl-CoA (R02241)
Acyl-CoA + 1-Acylglycerophosphoinositol <=> CoA + 1-Phosphatidyl-D-myo-inositol (R09034)
Acyl-[acyl-carrier protein] + 1-Acyl-sn-glycerol 3-phosphate <=> Acyl-carrier protein + Phosphatidate (R09381)

Pathways
Glycerolipid metabolism (map00561)
Glycerophospholipid metabolism (map00564)
Metabolic pathways (map01100)
Biosynthesis of secondary metabolites (map01110)
Phospholipase D signaling pathway (map04072)

Modules
Triacylglycerol biosynthesis (M00089)

Functional classification
KEGG Orthology (KO) > Brite Hierarchies > Protein families: metabolism > Lipid biosynthesis proteins
Enzymes > 2. Transferases > 2.3  Acyltransferases > 2.3.1  Transferring groups other than aminoacyl groups > 2.3.1.51  1-acylglycerol-3-phosphate O-acyltransferase
Lipid biosynthesis proteins > Phospholipid acyltransferase > LPAAT/LPLAT

This ortholog is lysophosphatidic acid acyltransferase / lysophosphatidylinositol acyltransferase.
KEGG ortholog K13523
Symbol: AGPAT3_4
EC: 2.3.1.51, 2.3.1.-

Genes in model organisms
Homo sapiens (human): AGPAT3, AGPAT4
Mus musculus (house mouse): Agpat3, Agpat4
Drosophila melanogaster (fruit fly): Agpat3, Agpat4
Arabidopsis thaliana (thale cress): LPAT3, LPAT2
Rattus norvegicus (rat): Agpat4, Agpat3
Danio rerio (zebrafish): agpat4, agpat3
Oryza sativa japonica (Japanese rice): 4350987

Cross-references
GO: 0003841

References
Yuki K et al. Characterization of mouse lysophosphatidic acid acyltransferase 3: an enzyme with dual functions in the testis. J Lipid Res 50:860-9 (2009) doi:10.1194/jlr.M800468-JLR200
Prasad SS et al. Enzymatic activities of the human AGPAT isoform 3 and isoform 5: localization of AGPAT5 to mitochondria. J Lipid Res 52:451-62 (2011) doi:10.1194/jlr.M007575
